A KEGG ortholog group

Reactions catalysed:
* 4-Hydroxybenzoyl-CoA + Reduced ferredoxin <=> Benzoyl-CoA + Oxidized ferredoxin + H2O (R05316)

Pathways:
* Benzoate degradation (map00362)
* Aminobenzoate degradation (map00627)
* Metabolic pathways (map01100)
* Microbial metabolism in diverse environments (map01120)
* Degradation of aromatic compounds (map01220)

Functional classification:
* Enzymes > 1. Oxidoreductases > 1.1  Acting on the CH-OH group of donors > 1.1.7  With an iron-sulfur protein as acceptor > 1.1.7.1  4-hydroxybenzoyl-CoA reductase

Name of this ortholog: 4-hydroxybenzoyl-CoA reductase subunit alpha
KEGG ortholog K04108
Symbol: hcrA, hbaC
EC: 1.1.7.1

Cross-references:
* GO: 0018525

References:
* Gibson J et al. 4-hydroxybenzoyl coenzyme A reductase (dehydroxylating) is required for anaerobic degradation of 4-hydroxybenzoate by Rhodopseudomonas palustris and shares features with molybdenum-containing hydroxylases. J Bacteriol 179:634-42 (1997) PMID:9006014
* Breese K and Fuchs G. 4-Hydroxybenzoyl-CoA reductase (dehydroxylating) from the denitrifying bacterium Thauera aromatica--prosthetic groups, electron donor, and genes of a member of the molybdenum-flavin-iron-sulfur proteins. Eur J Biochem 251:916-23 (1998) PMID:9490068
